Text mining of the figure suggests these Homo sapiens genes: SKIL, SBNO2, SBNO1, GABARAPL2, GABARAPL1, ADH5, SERPINB6

Caption: PcRD18 subverts plant immunity by hijacking NO homeostasis through targeting of GSNOR. GSNOR, a key enzyme maintaining NO homeostasis by degrading GSNO, functions as a “security lock” to prevent aberrant S‐nitrosylation and ensure proper immune signal transduction.[ 6, 21, 45 ] Upon P. capsici infection, GSNOR inhibits GSNO accumulation, thereby restricting S‐nitrosylation (SNO) of immune‐related proteins such as RBOHD, ensuring sufficient enzymatic activity for ROS production[ 16 ] and thus enhancing plant defense (left panel). However, P. capsici has evolved the RxLR effector PcRD18 to disrupt this balance. PcRD18 interacts with GSNOR, both inhibiting its enzymatic activity and promoting its degradation via the autophagy pathway by facilitating its interaction with ATG8. This “unlocking” of GSNOR by PcRD18 leads to elevated NO levels and increased global protein S‐nitrosylation, particularly of immune‐related proteins like RBOHD. The enhanced S‐nitrosylation of RBOHD inhibits its activity,[ 16 ] resulting in a decreased ROS burst and a compromised PTI (right panel). Our findings reveal a pathogen strategy to disrupt plant redox signaling by effector‐mediated hijacking of the central NO regulatory enzyme GSNOR. These findings offer mechanistic insights into host‐pathogen redox dynamics and provide possible strategies for enhancing plant resistance through effector target engineering that should circumvent pathogen manipulation
Paper: Phytophthora Disrupts Plant Immunity by Manipulating Nitric Oxide Homeostasis Through GSNOR Inhibition. Tingting Li, et al. Adv Sci (Weinh). 2025 Sep;12(33). PMC12412504, F8
Pathway figure: PcRD18 subverts plant immunity by hijacking NO homeostasis through targeting of GSNOR
